Organism: Homo sapiens
Category: Metabolite Pathway / Drug Action

## Summary
Chlorothiazide is an oral diuretic drug which acts in the kidney, specifically in the distal convoluted tubule of the nephron. It is used as adjunctive therapy in edema associated with congestive heart failure, hepatic cirrhosis, and corticosteroid and estrogen therapy. It is also indicated in the management of hypertension either as the sole therapeutic agent or to enhance the effectiveness of other antihypertensive drugs in the more severe forms of hypertension. In the distal convoluted tubule (DCT), the regulation of ions such as sodium, potassium, calcium, chloride and magnesium occurs. In epithelial cells of the DCT, the basolateral membrane consists of the Na+/K+ ATPase, which pumps Na+ into the interstitium-blood area and K+ into the epithelial cell; the Na+/Ca2+ exchanger, which pumps Na+ into the cell and Ca2+ into the interstitium-blood; and the chloride transporter which transports chloride into the interstitium-blood. The apical membrane contains a calcium channel that transports calcium from the lumen into the epithelial cell, a potassium channel that transports K+ out of the epithelial cell, and a Na+/Cl- cotransporter which transports Na+ and Cl- into the epithelial cell. Chlorothiazide targets this Na+/Cl- cotransporter. Chlorothiazide is transported from the blood into the epithelial cells, then is transported into the urine through the multidrug-resistant associated protein-4. In the lumen it has access to the Na+/Cl- transporter and inhibits it preventing Na+ reabsorption. The inhibition of Na+ reabsorption results in a low cytosolic concentration of Na+ and increases the solute concentration of the lumen. This decreases the lumen-epithelial cell concentration gradient and as a result, less water would be reabsorbed from the urine. This effect is valued in conditions such as hypertension because it allows more water to be excreted in urine rather than be absorbed in the blood which increases blood volume. Side effects such as frequent urination, muscle spasms, blurred vision, constipation, diarrhea, vomiting, loss of appetite, and headache can occur from taking chlorothiazide. This drug is administered as an oral tablet or as an intravenous injection.

## Proteins
Aquaporin-2 (AQP2, P41181); Transient receptor potential cation channel subfamily V member 5 (TRPV5, Q9NQA5); ATP-binding cassette sub-family C member 8 (ABCC8, Q09428); ATP-sensitive inward rectifier potassium channel 8 (KCNJ8, Q15842); ATP-sensitive inward rectifier potassium channel 11 (KCNJ11, Q14654); ATP-binding cassette sub-family C member 9 (ABCC9, O60706); Sodium/calcium exchanger 3 (SLC8A3, P57103); Chloride channel protein ClC-Ka (CLCNKA, P51800); Sodium/potassium-transporting ATPase subunit alpha-1 (ATP1A1, P05023); Sodium/potassium-transporting ATPase subunit alpha-2 (ATP1A2, P50993); Sodium/potassium-transporting ATPase subunit alpha-3 (ATP1A3, P13637); Sodium/potassium-transporting ATPase subunit alpha-4 (ATP1A4, Q13733); Sodium/potassium-transporting ATPase subunit beta-1 (ATP1B1, P05026); Sodium/potassium-transporting ATPase subunit beta-2 (ATP1B2, P14415); Sodium/potassium-transporting ATPase subunit beta-3 (ATP1B3, P54709); Sodium/potassium-transporting ATPase subunit gamma (FXYD2, P54710); Multidrug resistance-associated protein 4 (ABCC4, O15439); Solute carrier family 22 member 6 (SLC22A6, Q4U2R8); ATPase, (Na+)/K+ transporting, beta 4 polypeptide; Transporter

## Genes in the diagram
SLC12A3

## Compounds and other labels in the diagram
Calcium; Chloride ion; Chlorothiazide; Potassium; Sodium; Water

## References
PMID 9048343, PMID 15509592, PMID 16120822, PMID 18768590, PMID 10945469, PMID 11549322, PMID 21671119, PMID 16554811, PMID 7716548

Pathway: Chlorothiazide Action Pathway (SMP0123141, PW124486)